Dysregulation of transcriptional expression within PPAR signaling network leads to Disrupted Lipid Storage
Key event relationship 3224, AOP-Wiki
Upstream event: Dysregulation of transcriptional expression within PPAR signaling network
Downstream event: Disrupted Lipid Storage

Taxa (evidence): Vertebrates (high)
Life stages: Embryo (moderate), Juvenile (high), Adult, reproductively mature (high)
Sex: Male (high), Female (moderate)

Part of:
- Xenobiotic binding to peroxisome proliferator-activated receptors (PPARs) causes dysregulation of lipid metabolism leading to liver steatosis (AOP 529)

Description:
This Key Event Relationship describes how the dysregulation of transcriptional expression within the PPAR signaling network results in disrupted lipid storage, specifically in liver cells. All 3 PPAR isoforms and the genes they regulate are essential for proper lipid storage and transport; and therefore, dysregulation in the expression profiles of any or all of the PPAR isoform controlled signaling networks can disrupt the proper storage of lipids in cells (Ament et al. 2012; Dixon et al. 2021; Xiao et al. 2021).

Weight of evidence:
.

Biological plausibility:
Ligands that act either agonistically or antagonistically beyond or more persistently than the normal biological range can disrupt proper nuclear signaling and subsequent gene expression in the PPAR signaling pathway. The complex control of lipid metabolism means dysregulation of gene expression in the PPAR signaling network can have a disruptive effect on lipid storage and transport as all 3 PPAR isoforms and the genes they modulate play essential roles in the delicate control of lipid homeostasis (Dixon et al. 2021; Xiao et al. 2021).

Empirical evidence:
Dysregulation of gene expression follows disrupted nuclear signaling as can be seen from abundant evidence of showing how synthetic ligands can affect transcriptional expression in the PPAR signaling network and of key genes involved in lipid homeostasis (Meierhofer et al. 2014; Li et al. 2020; Cariello et al. 2021; Heintz et al. 2022; Eide et al. 2023; Heintz et al. 2024). Specifically, pathway and gene ontology (GO) enrichment analyses have identified lipid metabolism, lipid transport, fatty acid degradation, PPAR signaling pathway, and lipid homeostasis as being transcriptionally altered in response to PFOS exposure (Chen et al. 2014; Jacobsen et al. 2018; Rodríguez-Jorquera et al. 2018; Martinez et al. 2019; Christou et al. 2020; Dong et al. 2021; Lee et al. 2021; Mylroie et al. 2021; Beale et al. 2022; Davidsen et al. 2022; Haimbuagh et al. 2022; Wang et al. 2022; Mylroie et al. IN PREP).
When a stressor ligand binds to the PPAR isoforms with either agonist or antagonist interactions which can lead to effects on lipid storage and transport (Dixon et al. 2021). PPARγ over expression results in promotes storage of lipids in the liver and thus exacerbates hepatic steatosis (Yu et al. 2003; Patsouris et al. 2006). Conversely, deletion of PPARα resulted in an increased liver lipid (Patsouris et al. 2006). Wang et al. (2003) demonstrated that PPARβ/δ deficient mice had increased obesity which, while potentially not a function of improper lipid storage, underpins the importance of all PPAR isoforms in proper lipid homeostasis. Evidence of disruption of lipogenesis at the transcriptional level has also been observed across multiple studies using PFAS as the stressor (Tse et al. 2016; Cui et al. 2017; Huck et al. 2018; Liu et al. 2019; Martinez 2019; Yi et al. 2019; Louisse et al. 2020; Wang et al. 2022). Changes in lipogenesis could result in an accumulation of lipids in liver cells if lipogenesis is increased or transport is perturbed. Huck et al. (2018) saw a decrease expression in apoa1 and apoa2 in mice which has been associated with increased risk of liver steatosis (Karavia et al. 2012). Liu et al. (2019) and Louisse et al. (2020) saw an increase in expression in perilipin (Plin) family genes in human liver and stem cells exposed to PFOS, but Rodríguez-Jorquera et al. (2018) saw a decrease in Plin expression in livers from exposed fathead minnows. Plin family genes are involved in the formation and degradation of lipid droplets and thus dysregulation of these genes may impact proper lipid storage in the liver (Carr and Ahima 2016). Tse et al. (2016) saw an increase in apoe expression in zebrafish, which can signal a shift towards accumulation of lipids in hepatocytes. Furthermore, Wang et al. (2022) saw a trend of decreased transcriptional expression of genes involved in lipid synthesis in zebrafish in response to PFOS; whereas Yi et al. (2019) saw PFOS exposure result in an increase in acacb transcriptional expression, a gene involved in fatty acid synthesis.
Disruption in lipid transport in and out of liver cells can result in excess lipid accumulation in cells which can ultimately lead to liver steatosis. Specifically, previous work has shown that along with disruptions to β-oxidation and lipogenesis, PFOS exposure can result in transcriptional changes to lipid transport genes in terrestrial vertebrates and fish (Cheng et al. 2016; Tse et al. 2016; Cui et al. 2017; Rodríguez-Jorquera et al. 2018; Sant et al. 2018; Martinez 2019; Christou et al. 2020; Mylroie et al. 2021; Davidsen et al. 2022; Wang et al. 2022). Studies in mice (Huck et al. 2018; Liu et al. 2019), rats (Davidsen et al. 2022), and human cells (Wan et al. 2012), showed increases in CD36 expression in response to PFOS exposure. CD36 is responsible for transport of lipids in liver cells and an increase in CD36 expression due to PFOS exposure has been linked in increased TG levels in the liver (Jai et al. 2023). Dysregulation in fabp isoforms, which are responsible for the transport of fatty acids for fates such as β-oxidation and lipogenesis, was observed in mammals and fish exposed to PFOS (Rosen et al. 2010; Jacobsen et al. 2018; Sant et al. 2018; Mylroie et al. 2021; Wang et al. 2022). Furthermore, lpl, which is involved in the proper transport of triglycerides was shown to be upregulated in studies in human cells (Wan et al. 2012) and mice (Liu et al. 2019); conversely Cheng et al. (2016) and Tse et al. (2016) showed lpl to be downregulated in response to PFOS exposure in zebrafish. Finally, Rodríguez-Jorquera et al. (2018) saw an overall decrease in lipid transport related genes in livers from PFOS exposed fathead minnow.

Uncertainties and inconsistencies:
While the PPAR molecular structure and function among vertebrates is largely conserved (Gust et al 2020), species to species variation does exist in structure and specific function; and therefore, it is important to exercise care when looking to extrapolate across species. The binding affinity of certain ligands and the magnitude of response in PPAR nuclear signaling may differ from species to species due to variations in PPAR molecular structure. Furthermore, the direction and magnitude of gene expression response may differ from species to species or even within species depending on the ligand assayed and the concentration used.

Response-response relationship:
Unknown

Time scale:
Rapid Molecular Interactions

Feedback loops:
As PPAR signaling is essential for maintaining energy homeostasis, there is a complex network of feedforward/feedback loops influencing PPAR nuclear signaling and gene expression via ligands, products, and the PPAR isoforms acting on each other. Due to the extensive detail needed to properly describe all potential feedforward/feedback loops that could influence this KER, the authors direct readers to reviews by Ament et al. (2012) and Lamichane et al. (2018).

Taxonomic applicability:
The conservation of PPAR molecular structure and function among vertebrates (Gust et al 2020) indicates this key event is likely to be conserved among this broad phylogenetic group. Furthermore, PPAR isoforms play a crucial role in lipid metabolism across representative vertebrate species. However, given that species to species variation does exist in structure and specific function, it is important to exercise care when looking to extrapolate across species.

References:
Beale, D.J., Sinclair, G., Shah, R., Paten, A., Kumar, A., Long, S.M., Vardy, S. and Jones, O.A., 2022. A review of omics-based PFAS exposure studies reveals common biochemical response pathways. Science of The Total Environment, p.157255.
Cariello, M., Piccinin, E. and Moschetta, A., 2021. Transcriptional regulation of metabolic pathways via lipid-sensing nuclear receptors PPARs, FXR, and LXR in NASH. Cellular and molecular gastroenterology and hepatology, 11(5), pp.1519-1539.
Carr, R.M. and Ahima, R.S., 2016. Pathophysiology of lipid droplet proteins in liver diseases. Experimental cell research, 340(2), pp.187-192.
Chen, J., Tanguay, R.L., Tal, T.L., Gai, Z., Ma, X., Bai, C., Tilton, S.C., Jin, D., Yang, D., Huang, C. and Dong, Q., 2014. Early life perfluorooctanesulphonic acid (PFOS) exposure impairs zebrafish organogenesis. Aquatic toxicology, 150, pp.124-132.
Cheng, J., Lv, S., Nie, S., Liu, J., Tong, S., Kang, N., Xiao, Y., Dong, Q., Huang, C. and Yang, D., 2016. Chronic perfluorooctane sulfonate (PFOS) exposure induces hepatic steatosis in zebrafish. Aquatic toxicology, 176, pp.45-52.
Christou, M., Fraser, T.W., Berg, V., Ropstad, E. and Kamstra, J.H., 2020. Calcium signaling as a possible mechanism behind increased locomotor response in zebrafish larvae exposed to a human relevant persistent organic pollutant mixture or PFOS. Environmental Research, 187, p.109702.
Davidsen, N., Ramhøj, L., Lykkebo, C.A., Kugathas, I., Poulsen, R., Rosenmai, A.K., Evrard, B., Darde, T.A., Axelstad, M., Bahl, M.I. and Hansen, M., 2022. PFOS-induced thyroid hormone system disrupted rats display organ-specific changes in their transcriptomes. Environmental Pollution, 305, p.119340.
de la Rosa Rodriguez, M.A., Sugahara, G., Hooiveld, G.J., Ishida, Y., Tateno, C. and Kersten, S., 2018. The whole transcriptome effects of the PPARα agonist fenofibrate on livers of hepatocyte humanized mice. BMC genomics, 19, pp.1-16.
Dong, G., Zhang, R., Huang, H., Lu, C., Xia, Y., Wang, X. and Du, G., 2021. Exploration of the developmental toxicity of TCS and PFOS to zebrafish embryos by whole-genome gene expression analyses. Environmental Science and Pollution Research, 28(40), pp.56032-56042.
Eide, M., Goksøyr, A., Yadetie, F., Gilabert, A., Bartosova, Z., Frøysa, H.G., Fallahi, S., Zhang, X., Blaser, N., Jonassen, I. and Bruheim, P., 2023. Integrative omics-analysis of lipid metabolism regulation by peroxisome proliferator-activated receptor a and b agonists in male Atlantic cod. Frontiers in physiology, 14, p.1129089.
Haimbaugh, A., Wu, C.C., Akemann, C., Meyer, D.N., Connell, M., Abdi, M., Khalaf, A., Johnson, D. and Baker, T.R., 2022. Multi-and transgenerational effects of developmental exposure to environmental levels of PFAS and PFAS mixture in zebrafish (Danio rerio). Toxics, 10(6), p.334.
Heintz MM, Chappell GA, Thompson CM, Haws LC. Evaluation of transcriptomic responses in livers of mice exposed to the short-chain PFAS compound HFPO-DA. Frontiers in Toxicology. 2022 Jun 27;4:937168.
Heintz, M.M., Klaren, W.D., East, A.W., Haws, L.C., McGreal, S.R., Campbell, R.R. and Thompson, C.M., 2024. Comparison of transcriptomic profiles between HFPO-DA and prototypical PPARα, PPARγ, and cytotoxic agents in mouse, rat, and pooled human hepatocytes. Toxicological Sciences, p.kfae044.
Jacobsen, A.V., Nordén, M., Engwall, M. and Scherbak, N., 2018. Effects of perfluorooctane sulfonate on genes controlling hepatic fatty acid metabolism in livers of chicken embryos. Environmental Science and Pollution Research, 25, pp.23074-23081.
Jia, Y., Zhu, Y., Wang, R., Ye, Q., Xu, D., Zhang, W., Zhang, Y., Shan, G. and Zhu, L., 2023. Novel insights into the mediating roles of cluster of differentiation 36 in transmembrane transport and tissue partition of per-and polyfluoroalkyl substances in mice. Journal of Hazardous Materials, 442, p.130129.
Karavia, E.A., Papachristou, D.J., Liopeta, K., Triantaphyllidou, I.E., Dimitrakopoulos, O. and Kypreos, K.E., 2012. Apolipoprotein AI modulates processes associated with diet-induced nonalcoholic fatty liver disease in mice. Molecular Medicine, 18(6), pp.901-912.
Lee, H., Sung, E.J., Seo, S., Min, E.K., Lee, J.Y., Shim, I., Kim, P., Kim, T.Y., Lee, S. and Kim, K.T., 2021. Integrated multi-omics analysis reveals the underlying molecular mechanism for developmental neurotoxicity of perfluorooctanesulfonic acid in zebrafish. Environment International, 157, p.106802.
Li, Y., Zhang, Q., Fang, J., Ma, N., Geng, X., Xu, M., Yang, H. and Jia, X., 2020. Hepatotoxicity study of combined exposure of DEHP and ethanol: A comprehensive analysis of transcriptomics and metabolomics. Food and chemical toxicology, 141, p.111370.
Liu, S., Yang, R., Yin, N., Wang, Y.L. and Faiola, F., 2019. Environmental and human relevant PFOS and PFOA doses alter human mesenchymal stem cell self-renewal, adipogenesis and osteogenesis. Ecotoxicology and environmental safety, 169, pp.564-572.
Martínez, R., Navarro-Martín, L., Luccarelli, C., Codina, A.E., Raldúa, D., Barata, C., Tauler, R. and Piña, B., 2019. Unravelling the mechanisms of PFOS toxicity by combining morphological and transcriptomic analyses in zebrafish embryos. Science of the Total Environment, 674, pp.462-471.
Meierhofer, D., Weidner, C. and Sauer, S., 2014. Integrative analysis of transcriptomics, proteomics, and metabolomics data of white adipose and liver tissue of high-fat diet and rosiglitazone-treated insulin-resistant mice identified pathway alterations and molecular hubs. Journal of proteome research, 13(12), pp.5592-5602.
Mylroie, J.E., Wilbanks, M.S., Kimble, A.N., To, K.T., Cox, C.S., McLeod, S.J., Gust, K.A., Moore, D.W., Perkins, E.J. and Garcia‐Reyero, N., 2021. Perfluorooctanesulfonic acid–induced toxicity on zebrafish embryos in the presence or absence of the chorion. Environmental toxicology and chemistry, 40(3), pp.780-791.
Mylroie, J.E., Gust, K.A., Kimble, A.N., Wilbanks, M.W., Steward, C., Chapman, K.A., Kennedy, A.L., Jensen, K., Erickson, R., Ankley G.T, Conder, J., Vinas, N.G., Moore, D.W., Histological and Transcriptomic Evidence of Disrupted Lipid Metabolism in a Three-Generation Exposure of the Zebrafish (Danio rerio) to Perfluorooctane Sulfonate (PFOS). IN PREP.
Rodríguez-Jorquera, I.A., Colli-Dula, R.C., Kroll, K., Jayasinghe, B.S., Parachu Marco, M.V., Silva-Sanchez, C., Toor, G.S. and Denslow, N.D., 2018. Blood transcriptomics analysis of fish exposed to perfluoro alkyls substances: assessment of a non-lethal sampling technique for advancing aquatic toxicology research. Environmental science & technology, 53(3), pp.1441-1452.
Rosen, M.B., Schmid, J.R., Corton, J.C., Zehr, R.D., Das, K.P., Abbott, B.D. and Lau, C., 2010. Gene expression profiling in wild-type and PPARα-null mice exposed to perfluorooctane sulfonate reveals PPARα-independent effects. PPAR research, 2010.
Sant, K.E., Sinno, P.P., Jacobs, H.M. and Timme-Laragy, A.R., 2018. Nrf2a modulates the embryonic antioxidant response to perfluorooctanesulfonic acid (PFOS) in the zebrafish, Danio rerio. Aquatic toxicology, 198, pp.92-102.
Wan, H.T., Zhao, Y.G., Wei, X., Hui, K.Y., Giesy, J.P. and Wong, C.K., 2012. PFOS-induced hepatic steatosis, the mechanistic actions on β-oxidation and lipid transport. Biochimica et Biophysica Acta (BBA)-General Subjects, 1820(7), pp.1092-1101.
Wang, Q., Huang, J., Liu, S., Wang, C., Jin, Y., Lai, H. and Tu, W., 2022. Aberrant hepatic lipid metabolism associated with gut microbiota dysbiosis triggers hepatotoxicity of novel PFOS alternatives in adult zebrafish. Environment International, 166, p.107351.
Xiao, Y., Kim, M. and Lazar, M.A., 2021. Nuclear receptors and transcriptional regulation in non-alcoholic fatty liver disease. Molecular Metabolism, 50, p.101119.
Yi, S., Chen, P., Yang, L. and Zhu, L., 2019. Probing the hepatotoxicity mechanisms of novel chlorinated polyfluoroalkyl sulfonates to zebrafish larvae: Implication of structural specificity. Environment international, 133, p.105262.